Innate immune receptors present in cholangiocytes
Innate Immunity and Pathogenesis of Biliary Atresia. Ana Ortiz-Perez, et al. Front Immunol. 2020;11:329. PMC7052372, Figure 2

Innate immune receptors present in cholangiocytes. (A) Toll-like receptors (TLRs) and schematic representation of the two main signaling pathways: the MyD88 dependent pathway (characteristic of all toll-like receptors except TLR 3) and MYD88 independent pathway (characteristic of TLR3). (B) Cytosolic viral sensing of Retinoic-acid-inducible gene I (RIG-I)-like receptors, capable of triggering a pro-inflammatory and antiviral response, and (C) nucleotide-binding oligomerization domain (NOD)-like receptors that have the ability to perpetuate the immune response through the formation of inflammasomes, induction of cell death and release of late mediators.

Automatic matches of the figure's words to Homo sapiens gene names (unchecked): MYD88, TLR4, IRAK1, IRAK4, TLR3, IRF3, MAVS, NLRP3
